EC 3.5.4.13: dCTP deaminase (BRENDA)
Reaction: dCTP + H2O = dUTP + NH3
Class: Hydrolases > Acting on carbon-nitrogen bonds, other than peptide bonds > In cyclic amidines
Synonyms: deoxycytidine triphosphate deaminase, 5-methyl-dCTP deaminase, dCTP deaminase, dCMP-dCTP deaminase, dCTP deaminase:dUTPase, dCTP deaminase:deoxyuridine triphosphatase, DCD:DUT, dcdB
BRENDA pathways: pyrimidine metabolism
KEGG pathways: Pyrimidine metabolism
MetaCyc pathways: pyrimidine deoxyribonucleotides de novo biosynthesis II; superpathway of pyrimidine deoxyribonucleotides de novo biosynthesis (E. coli)

Protein in Paramecium bursaria Chlorella virus 1: A596R (O41078) (i.e. PBCV-1 , a chlorovirus from host Chlorella sp. strain NC64A) [Zhang 2007]
Natural substrates and products in Paramecium bursaria Chlorella virus 1: dCMP + H2O -> dUMP + NH3 (product: dUMP is a key intermediate in the synthesis of dTTP and subsequently of DNA synthesis) [Zhang 2007]; dCTP + H2O -> dUTP + NH3 [Zhang 2007]
Substrates and products in Paramecium bursaria Chlorella virus 1: dCMP + H2O -> dUMP + NH3 [Zhang 2007]; the bifunctional dCMP-dCTP deaminase shows dCMP deaminase and dCTP deaminase activities, dCTP serves as a positive heterotropic effector for the dCMP deaminase activity and a positive homotropic effector for the dCTP deaminase activity, and the enzymatic efficiency of the dCMP deaminase activity is about four times higher than that of the dCTP deaminase activity, the same active site is involved in both dCMP and dCTP deaminations [Zhang 2007]
Metals and ions in Paramecium bursaria Chlorella virus 1: Ca2+ (can partially substitute for Mg2+) [Zhang 2007]; Mg2+ (the enzyme depends on divalent cations, Mg2+ is preferred , but can partially be substituted by Ca2+, Ni2+, or Mn2+) [Zhang 2007]; Mn2+ (can partially substitute for Mg2+) [Zhang 2007]; Ni2+ (can partially substitute for Mg2+) [Zhang 2007]; Zn2+ (the enzyme contains a zinc binding site, but shows less than 6% of maximal activity with Zn2+ as divalent cation) [Zhang 2007]
Activators (+) in Paramecium bursaria Chlorella virus 1: dCTP (activates dCMP deamination about 7fold at 0.005-0.1 mM) [Zhang 2007]
Inhibitors (-) in Paramecium bursaria Chlorella virus 1: dTTP (inhibits dCMP deamination, feedback inhibition) [Zhang 2007]; H4dUMP (inhibits both dCTP and dCMP deaminase activities) [Zhang 2007]; PDRP (inhibits both dCTP and dCMP deaminase activities) [Zhang 2007]
KM in Paramecium bursaria Chlorella virus 1: 0.64 mM for dCTP (pH 9.5, 42°C) [Zhang 2007]; 0.76 mM for dCMP (pH 9.5, 42°C, in presence of 0.1 mM dCTP) [Zhang 2007]
kcat in Paramecium bursaria Chlorella virus 1: 5.7 s-1 for dCTP (pH 9.5, 42°C) [Zhang 2007]; 24.9 s-1 for dCMP (pH 9.5, 42°C, in presence of 0.1 mM dCTP) [Zhang 2007]
Subunits in Paramecium bursaria Chlorella virus 1: hexamer (6 * 17000, SDS-PAGE) [Zhang 2007]
Molecular weight in Paramecium bursaria Chlorella virus 1: 17000 Da (6 * 17000, SDS-PAGE) [Zhang 2007]
pH optimum in Paramecium bursaria Chlorella virus 1: 7 (dCTP deaminase activity) [Zhang 2007]; 9.5 (dCMP deaminase activity) [Zhang 2007]
pH range in Paramecium bursaria Chlorella virus 1: 6-11 (activity range) [Zhang 2007]
Temperature optimum in Paramecium bursaria Chlorella virus 1: 42 °C [Zhang 2007]
Temperature range in Paramecium bursaria Chlorella virus 1: 25-55 °C [Zhang 2007]
Storage in Paramecium bursaria Chlorella virus 1: the purified recombinant His-tagged enzyme in stable without precipitation for more than 1 year in 50% glycerol [Zhang 2007]
Cloning in Paramecium bursaria Chlorella virus 1: ORF A596R, DNA and amino acid sequence determination and analysis, expression of the His6-tagged enzyme in Escherichia coli strain DH5MCR, phylogenetic analysis [Zhang 2007]
Purification in Paramecium bursaria Chlorella virus 1: recombinant His6-tagged enzyme from Escherichia coli by nickel affinity chromatography, the protein quickly precipitates at concentration higher than 2 mg/ml [Zhang 2007]
Names used in Paramecium bursaria Chlorella virus 1: dCMP-dCTP deaminase [Zhang 2007]

Protein in Escherichia coli: studied in [Wang 1992, Speed 1991, Weiss 1994, Estevenon 1995]; dcd (P28248) [Johansson 2005, Thymark 2008, Johansson 2007]
Reaction and mechanism in Escherichia coli: dCTP + H2O = dUTP + NH3 (reaction involves S111, A124, E138 and two water molecules) [Johansson 2005]
Natural substrates and products in Escherichia coli: dCTP + H2O -> dUTP + NH3 (product: dUMP is required for dTMP synthesis via hydrolysis of UTP by dUTPase to dUMP) [Thymark 2008]; dCTP + H2O -> dUTP + NH3 [Johansson 2007]
Substrates and products in Escherichia coli: dCTP + H2O -> dUTP + NH3 [Wang 1992, Speed 1991, Weiss 1994, Thymark 2008]
Metals and ions in Escherichia coli: Mg2+ [Thymark 2008, Johansson 2007]
Inhibitors (-) in Escherichia coli: dTTP (inhibits by increasing the kcat several fold, mutants S111T and E138D are less sensitive to dTTP, overview) [Thymark 2008]; dTTP (inhibits the enzyme in a nonallosterical way, cooperative kinetics are imposed by a dTTP-dependent lag of product formation observed in presteady-state kinetics, the lag may be derived from a slow equilibration between an inactive and an active conformation of dCTP deaminase represented by the dTTP complex and the dUTP/dCTP complex, respectively, steady-state kinetic analysis of dTTP inhibition, overview) [Johansson 2007]
KM in Escherichia coli: enzyme kinetics and equilibrium binding [Johansson 2007]
kcat in Escherichia coli: 1.24 s-1 for dCTP (pH 6.8, 37°C, recombinant wild-type enzyme) [Thymark 2008]
Variants in Escherichia coli: E138A (no enzymic activity, no change in overall structure compared to wild-type) [Johansson 2005]; E138Q (no enzymic activity, no change in overall structure compared to wild-type) [Johansson 2005]; R115A (no enzymic activity, no change in overall structure compared to wild-type) [Johansson 2005]; E138D (site-directed mutagenesis, the mutant enzyme shows a 140fold reduction in kcat and altered dTTP inhibition compared to the wild-type enzyme) [Thymark 2008]; R115Q (site-directed mutagenesis, inactive mutant) [Thymark 2008]; S111C (site-directed mutagenesis, inactive mutant) [Thymark 2008]; S111T (site-directed mutagenesis, the mutant enzyme shows a 30fold reduction in kcat and altered dTTP inhibition compared to the wild-type enzyme, modeling of the active site of the S111T enzyme, overview) [Thymark 2008]; E138A (site-directed mutagenesis, inactive mutant, dTTP is bound to the active site of E138A, the region between Val120 and His125 is formed in a new conformation, the C-terminal fold is disordered) [Johansson 2007]; H121A (site-directed mutagenesis, inactive mutant, dTTP is bound to the active site of E138A, the region between Val120 and His125 is formed in a new conformation, the C-terminal fold is disordered) [Johansson 2007]; V122G (site-directed mutagenesis, inactive mutant) [Johansson 2007]
pH optimum in Escherichia coli: 6.8 (assay at) [Thymark 2008, Johansson 2007]
Temperature optimum in Escherichia coli: 37 °C (assay at) [Thymark 2008, Johansson 2007]
Crystal structure in Escherichia coli: wild-type and mutant E138A, in complex with Mg2+ and dUTP, and dCTP [Johansson 2005]; recombinant mutant E138D in complex with dUTP, hanging drop vapour diffusion method, 0.002 ml of 2 mg/ml protein in solution with 5 mM dUTP and 20 mM MgSO4 is mixed with 0.002 ml reservoir solution containing 27.5% PEG 400, 50 mM MgSO4 and 0.1 M HEPES, pH 7.5, equilibration against 0.5 ml of reservoir solution, room temeprature, crystal X-ray diffraction structure determination and analysis at 2.1 A resolution [Thymark 2008]; mutant E138A bound to dTTP and mutant H121A bound to dCTP, hanging drop vapour diffusion method, 3.7 mg/ml E138A or 5.1 mg/ml H121A in 20 mM magnesium chloride, 50 mM HEPES, pH 6.8, and 5 mM nucleotide, mixing of 0.002 ml of protein solution with an equal volume of reservoir solution containing 34% PEG 400, 0.2 mM MgCl2, and 0.1 m HEPES, pH 7.5, equilibration against 1 ml of mother liquor, room temperature, 1 week, X-ray diffraction structure determination and analysis at 2.6-2.7 A resolution [Johansson 2007]
Organism in Escherichia coli: dCTP deaminase-deficient [Estevenon 1995]

Protein in Methanocaldococcus jannaschii: dcd (Q57872) (bifunctional enzyme dCTP deaminase-dUTP nucleotidohydrolase) [Huffman 2003]; bifunctional enzyme dCTP deaminase-dUTP nucleotidohydrolase [Bjornberg 2003]
Reaction and mechanism in Methanocaldococcus jannaschii: dCTP + H2O = dUTP + NH3 (mechanism of bifunctional enzyme activity and feedback inhibition by dTTP) [Huffman 2003]
Natural substrates and products in Methanocaldococcus jannaschii: bifunctionality of enzyme avoids release of toxic UTP within cells [Bjornberg 2003]
Substrates and products in Methanocaldococcus jannaschii: dCTP + H2O -> dUTP + NH3 [Bjornberg 2003]; ddCTP + H2O -> ddUTP + NH3 (deamination at the same rate as dCTP) [Bjornberg 2003]; dUTP + 2 H2O -> dUMP + 2 phosphate [Bjornberg 2003]
Metals and ions in Methanocaldococcus jannaschii: Mg2+ (absolutely required) [Bjornberg 2003]
Inhibitors (-) in Methanocaldococcus jannaschii: dTTP (inhibition of deamination reaction) [Bjornberg 2003]; dUTP (inhibition of deamination reaction) [Bjornberg 2003]
Ki in Methanocaldococcus jannaschii: 0.1 mM for dTTP (pH 6.8, 25°C) [Bjornberg 2003]; 0.5 mM for dUTP [Bjornberg 2003]
KM in Methanocaldococcus jannaschii: for dUTP, Km-value in millimolar range [Bjornberg 2003]
Subunits in Methanocaldococcus jannaschii: hexamer (crystallization data) [Huffman 2003]; x * 23400, deduced from gene sequence, x * 23300, mass spectrometry [Bjornberg 2003]
Molecular weight in Methanocaldococcus jannaschii: 23300 Da (x * 23400, deduced from gene sequence, x * 23300, mass spectrometry) [Bjornberg 2003]; 23400 Da (x * 23400, deduced from gene sequence, x * 23300, mass spectrometry) [Bjornberg 2003]
Crystal structure in Methanocaldococcus jannaschii: apoenzyme in complex with dCTP and with dUTP [Huffman 2003]
Cloning in Methanocaldococcus jannaschii: expression in Escherichia coli [Huffman 2003, Bjornberg 2003]
Purification in Methanocaldococcus jannaschii: recombinant protein [Bjornberg 2003]

Protein in Salmonella enterica subsp. enterica serovar Typhimurium: studied in [Neuhard 1978, Beck 1975, Wang 1992, Speed 1991]
Substrates and products in Salmonella enterica subsp. enterica serovar Typhimurium: dCTP + H2O -> dUTP + NH3 [Neuhard 1978, Wang 1992, Speed 1991]
Metals and ions in Salmonella enterica subsp. enterica serovar Typhimurium: Co2+ [Neuhard 1978, Beck 1975]; Mg2+ [Neuhard 1978, Beck 1975]; Mn2+ [Neuhard 1978, Beck 1975]; Ca2+ [Beck 1975]
Inhibitors (-) in Salmonella enterica subsp. enterica serovar Typhimurium: dTTP [Neuhard 1978, Beck 1975]; dUTP [Neuhard 1978, Beck 1975]; p-chloromercuribenzoate [Neuhard 1978, Beck 1975]; CDP [Beck 1975]; CTP [Beck 1975]; dATP [Beck 1975]; Ni2+ [Beck 1975]
Specific activity in Salmonella enterica subsp. enterica serovar Typhimurium: 0.98 µmol/min/mg [Neuhard 1978, Beck 1975]
Molecular weight in Salmonella enterica subsp. enterica serovar Typhimurium: 82000 Da (gel filtration) [Neuhard 1978, Beck 1975, Wang 1992]
pH optimum in Salmonella enterica subsp. enterica serovar Typhimurium: 6.8 [Neuhard 1978, Beck 1975]
Thermal stability in Salmonella enterica subsp. enterica serovar Typhimurium: -50 °C (stable for at least two months) [Neuhard 1978, Beck 1975]
Organic solvents in Salmonella enterica subsp. enterica serovar Typhimurium: Ethylene glycol (stable in 20% for several weeks at 0°C) [Neuhard 1978, Beck 1975]

Protein in Bacillus subtilis: infected by Bacteriophage PBS2 [Price 1974]; infected by Bacteriophage PBS1 [Tomita 1969]
Substrates and products in Bacillus subtilis: dCTP + H2O -> dUTP + NH3 [Price 1974, Tomita 1969]
Metals and ions in Bacillus subtilis: Mg2+ [Price 1974, Tomita 1969]
Inhibitors (-) in Bacillus subtilis: Cu2+ [Price 1974]; dTTP [Price 1974, Tomita 1969]; dUTP [Price 1974]; EDTA [Price 1974]; Hg2+ [Price 1974]; p-hydroxymercuribenzoate [Price 1974]; phosphate [Price 1974]; dTDP [Tomita 1969]; dTMP [Tomita 1969]
KM in Bacillus subtilis: 0.05-0.1 mM for dCTP [Price 1974]; 0.36 mM for dCTP [Tomita 1969]
Specific activity in Bacillus subtilis: 41.4 µmol/min/mg [Tomita 1969]
pH optimum in Bacillus subtilis: 6-8 [Price 1974]; 6.7-6.9 [Tomita 1969]

Protein in Mycobacterium tuberculosis: dcd (P9WP17) [Helt 2008]
Reaction and mechanism in Mycobacterium tuberculosis: dCTP + H2O = dUTP + NH3 (the mechanism for the deamination of dCTP involves the four residues Ser102, Arg106, Ala115 and Glu129, structure-function relationship of the bifunctional enzyme, overview) [Helt 2008]
Natural substrates and products in Mycobacterium tuberculosis: dCTP + H2O -> dUTP + NH3 [Helt 2008]
Substrates and products in Mycobacterium tuberculosis: the enzyme is a bifunctional dCTP deaminase:dUTPase [Helt 2008]
Inhibitors (-) in Mycobacterium tuberculosis: dTTP (the inhibitor has a regukatory function for the bifunctional enzyme, mechanism of regulation by conformational changes, overview) [Helt 2008]
KM in Mycobacterium tuberculosis: steady-state kinetic analysis [Helt 2008]
Names used in Mycobacterium tuberculosis: dCTP deaminase:deoxyuridine triphosphatase [Helt 2008]; dCTP deaminase:dUTPase [Helt 2008]; deoxycytidine triphosphate deaminase [Helt 2008]

Protein in Halalkalibacterium halodurans: dcd (Q9KFV3) [Oehlenschlaeger 2015]
Natural substrates and products in Halalkalibacterium halodurans: dCTP + H2O -> dUTP + NH3 [Oehlenschlaeger 2015]
Activators (+) in Halalkalibacterium halodurans: dCTP [Oehlenschlaeger 2015]
Inhibitors (-) in Halalkalibacterium halodurans: dTTP [Oehlenschlaeger 2015]
Crystal structure in Halalkalibacterium halodurans: in complex with dTTP, hanging drop vapor diffusion method, using 200 mM lithium citrate and 20% (w/v) polyethylene glycol 4000 [Oehlenschlaeger 2015]
Cloning in Halalkalibacterium halodurans: expressed in Escherichia coli BL21(DE3) cells [Oehlenschlaeger 2015]
Purification in Halalkalibacterium halodurans: ammonium sulfate precipitation and DE-52 anion-exchange column chromatography [Oehlenschlaeger 2015]
Names used in Halalkalibacterium halodurans: DCD:DUT (bifunctional enzyme with dCTP deaminase and dUTPase activities) [Oehlenschlaeger 2015]; dcdB [Oehlenschlaeger 2015]

Protein in Xanthomonas oryzae: infected by Bacteriophage XP-12 [Wang 1982]
Substrates and products in Xanthomonas oryzae: 5-methyl-dCMP + H2O -> 5-methyl-dCyd [Wang 1982]; 5-methyl-dCTP + H2O -> dTTP + NH3 [Wang 1982]; 5-methyl-dCTP + H2O -> 5-methyl-dTTP + NH3 [Wang 1982]; dCTP + H2O -> dUTP + NH3 [Wang 1982]
Cofactors in Xanthomonas oryzae: ATP [Wang 1982]

Protein in Mycobacterium tuberculosis H37Rv: dcd (P9WP17) [Helt 2008]
Natural substrates and products in Mycobacterium tuberculosis H37Rv: dCTP + H2O -> dUTP + NH3 [Helt 2008]
Substrates and products in Mycobacterium tuberculosis H37Rv: the enzyme is a bifunctional dCTP deaminase:dUTPase [Helt 2008]

Protein in Rickettsia prowazekii: studied in [Speed 1991]
Substrates and products in Rickettsia prowazekii: dCTP + H2O -> dUTP + NH3 [Speed 1991]

Protein in Halalkalibacterium halodurans C-125: dcd (Q9KFV3) [Oehlenschlaeger 2015]
Natural substrates and products in Halalkalibacterium halodurans C-125: dCTP + H2O -> dUTP + NH3 [Oehlenschlaeger 2015]

References:
[Wang 1982] Wang, R.Y.H.; Ehrlich, M. 5-Methyl-dCTP deaminase induced by bacteriophage XP-12 (1982), J. Virol., 42, 42-48.
[Neuhard 1978] Neuhard, J. dCTP Deaminase from Salmonella typhimurium (1978), Methods Enzymol., 51, 418-423.
[Beck 1975] Beck, C.F.; Eisenhardt, A.R.; Neuhard, J. Deoxycytidine triphosphate deaminase of Salmonella typhimurium (1975), J. Biol. Chem., 250, 609-616.
[Price 1974] Price, A.R. Bacteriophage PBS2-induced deoxycytidine triphosphate deaminase in Bacillus subtilis (1974), J. Virol., 14, 1314-1317.
[Tomita 1969] Tomita, F.; Takahashi, I. A novel enzyme, dCTP deaminase, found in Bacillus subtilis infected with phage PBS1 (1969), Biochim. Biophys. Acta, 179, 18-27.
[Wang 1992] Wang, L.; Weiss, B. Dcd (dCTP deaminase) gene of Escherichia coli: Mapping, cloning, sequencing, and identification as a locus of suppressors of lethal dut (dUTPase) mutations (1992), J. Bacteriol., 174, 5647-5653.
[Speed 1991] Speed, R.R.; Winkler, H.H. Deamination of deoxycytidine nucleotides by the obligate intracytopplasmic bacterium Rickettsia prowazekii (1991), J. Bacteriol., 173, 4902-4903.
[Weiss 1994] Weiss, B.; Wang, L. De novo synthesis of thymidylate via deoxycytidine in dcd (dCTP deaminase) mutants of Escherichia coli (1994), J. Bacteriol., 176, 2194-2199.
[Estevenon 1995] Estevenon, A.M.; Kooistra, J.; Sicard, N. An Escherichia coli strain deficient for both exonuclease V and deoxycytidine triphosphate deaminase shows enhanced sensitivity to ionizing radiation (1995), Mol. Gen. Genet., 246, 514-518.
[Huffman 2003] Huffman, J.L.; Li, H.; White, R.H.; Tainer, J.A. Structural basis for recognition and catalysis by the bifunctional dCTP deaminase and dUTPase from Methanococcus jannaschii (2003), J. Mol. Biol., 331, 885-896.
[Bjornberg 2003] Bjornberg, O.; Neuhard, J.; Nyman, P.O. A bifunctional dCTP deaminase-dUTP nucleotidohydrolase from the hyperthermophilic archaeon Methanocaldococcus jannaschii (2003), J. Biol. Chem., 278, 20667-20672.
[Johansson 2005] Johansson, E.; Fan?, M.; Bynck, J.H.; Neuhard, J.; Larsen, S.; Sigurskjold, B.W.; Christensen, U.; Willemoes, M. Structures of dCTP deaminase from Escherichia coli with bound substrate and product: reaction mechanism and determinants of mono- and bifunctionality for a family of enzymes (2005), J. Biol. Chem., 280, 3051-3059.
[Thymark 2008] Thymark, M.; Johansson, E.; Larsen, S.; Willemoes, M. Mutational analysis of the nucleotide binding site of Escherichia coli dCTP deaminase (2008), Arch. Biochem. Biophys., 470, 20-26.
[Johansson 2007] Johansson, E.; Thymark, M.; Bynck, J.H.; Fanoe, M.; Larsen, S.; Willemoes, M. Regulation of dCTP deaminase from Escherichia coli by nonallosteric dTTP binding to an inactive form of the enzyme (2007), FEBS J., 274, 4188-4198.
[Helt 2008] Helt, S.S.; Thymark, M.; Harris, P.; Aagaard, C.; Dietrich, J.; Larsen, S.; Willemoes, M. Mechanism of dTTP inhibition of the bifunctional dCTP deaminase:dUTPase encoded by Mycobacterium tuberculosis (2008), J. Mol. Biol., 376, 554-569.
[Zhang 2007] Zhang, Y.; Maley, F.; Maley, G.F.; Duncan, G.; Dunigan, D.D.; Van Etten, J.L. Chloroviruses encode a bifunctional dCMP-dCTP deaminase that produces two key intermediates in dTTP formation (2007), J. Virol., 81, 7662-7671.
[Oehlenschlaeger 2015] Oehlenschlaeger, C.B.; L?vgreen, M.N.; Reinauer, E.; Lehtinen, E.; Pind, M.L.; Harris, P.; Martinussen, J.; Willemoes, M. Bacillus halodurans strain C125 encodes and synthesizes enzymes from both known pathways to form dump directly from cytosine deoxyribonucleotides (2015), Appl. Environ. Microbiol., 81, 3395-3404.